A lipid-related gene of Arabidopsis thaliana (LIPID MAPS Proteome Database).

Catalytic Activity: D-glucosyl-N-acylsphingosine + H(2)O = D- glucose + N-acylsphingosine.
Function: Non-lysosomal glucosylceramidase that catalyzes the conversion of glucosylceramide to free glucose and ceramide.
Similarity: Belongs to the non-lysosomal glucosylceramidase family.
Subcellular Location: Cell membrane .
GO function: glucosylceramidase activity (IEA)
GO process: glucosylceramide catabolic process (IEA)
GO component: integral component of membrane (IEA); plasma membrane (IDA)
Domains: Beta-glucosidase, GBA2 type; Beta-glucosidase, GBA2 type, N-terminal; Glucosylceramidase; Six-hairpin glycosidase; Six-hairpin glycosidase-like

The entry described above is AT3G24180, Beta-glucosidase, GBA2 type family protein (Arabidopsis thaliana).